hydroxyphytanate oxidase
EC 1.1.3.27
Class: Oxidoreductases > Acting on the CH-OH group of donors > With oxygen as acceptor
Systematic name: L-2-hydroxyphytanate:oxygen 2-oxidoreductase
Also called: L-2-hydroxyphytanate:oxygen 2-oxidoreductase

Reaction
* L-2-hydroxyphytanate + O2 = 2-oxophytanate + H2O2

Reactions in KEGG
* L-2-Hydroxyphytanate + Oxygen <=> 2-Oxophytanate + Hydrogen peroxide (R07151)

Substrates
* L-2-hydroxyphytanate; O2

Products
* 2-oxophytanate; H2O2

History
* EC 1.1.3.27 created 1990

References
* Vamecq J and Draye JP. The enzymatic and mass spectrometric identification of 2-oxophytanic acid, a product of the peroxisomal oxidation of l-2-hydroxyphytanic acid. Biomed Environ Mass Spectrom 15:345-51 (1988) PMID:3288289
